Poorly differentiated crypt cells of the small intestine
Organism: Homo sapiens
Source: UniProt tissue, tissue

Members (2):
- DPP4, SI